CSNK1G2
Type: protein
Organism: Homo sapiens
Identifier: P78368
Protein name: Casein kinase I isoform gamma-2

Targets:
1. CSNK1G2 stabilizes LYN by phosphorylation at Ser13. PMID 33004926
2. CSNK1G2 up-regulates the activity of MTA1 by phosphorylation. PMID 15077195
3. CSNK1G2 down-regulates CERT1 by phosphorylation at Ser132. PMID 19005213
4. CSNK1G2 destabilizes IRS4 by phosphorylation at Ser859. PMID 30026872
5. CSNK1G2 down-regulates PER1 by phosphorylation. PMID 15917222
6. CSNK1G2 down-regulates SMAD3 by phosphorylation at Ser418. PMID 18794808